Operon: yghA
Organism: Escherichia coli K-12 MG1655
Source: RegulonDB 14.5
Location: 3149662-3150546, forward strand
Promoter sequences: the transcription start is the capital letter

Genes in order:
1. yghA (b3003): NADP+-dependent aldehyde reductase

Transcription units:
- yghA; activated by ppGpp. Weak evidence.
